Curated chemical-gene interactions, Comparative Toxicogenomics Database (part 1 of 6)
Organism: Homo sapiens

The compound results in increased expression of mRNA:
- ABHD16A, ABHD2, ABI1, AFF1, AFF4, AFG2A, AGTPBP1, AIFM2, AIM2, AIRIM, ANKRD9, ANO10, ANXA2P2, APOBEC3G, APOL1, APOOL, AQP3, ARF6, ARL8A, ATE1, ATF2, ATP6V0E1, B4GALT6, BCL6, BLVRB, BRF2, BSDC1, C6orf62, C9orf85, CAAP1, CBR3, CBX3, CCDC186, CCDC32, CCDC82, CD69, CD9, CDC23, CDC34, CENPC, CEP290, CHD2, CILK1, CLEC7A, CLIP4, CLU, CREM, CST7, CT45A5, CTSD, CYB5R1, CYP2U1, CYTIP, DBN1, DCAF13, DENND4A, DENND4C, DPY19L4, DYNC1I1, ECPAS, EIF1, ENO2, ESF1, SIRAL1, FAM168A, FAM219A, FAM241B, FAM76A, FGFR1OP2, FLCN, FRY, FSD1L, GABARAPL1, GADD45A, GALNT4, GBP2, GCNT2, GKAP1, GLA, GNAI3, GOSR2, GPANK1, GPAT3, GPATCH2L, GSR, GZMB, HADHA, HAUS6, HECTD2, HNRNPLL, HSPA5, IBTK, IDE, IFI44, IL15, SNHG14, IRAK2, ISCA1, ITGB6, KATNAL1, KCMF1, KCTD10, KLF6, KLHDC7B, KLHL20, KPNA2, KRI1, KRIT1, KTN1, LGALS8, LIG4, LIMA1, LIMD1, LIMS1, LRRFIP1, LUC7L, MAFG, MALAT1, MAP4K3, MAP4K4, MBD4, ME1, METTL21A, MIR21, MLLT11, MORC2, MRPL19, MTMR6, MYL12A, NABP1, NADK2, NAF1, NAP1L2, NCKAP1, NCOA3, NDRG1, NEAT1, NEDD1, NFKBIB, NQO1, NQO2, NT5C2, NUB1, NUMB, NUMBL, NXPE3, OS9, OSBPL2, OSGIN1, PACSIN1 (PMID 20977926)
- PALLD, PANX2, PCGF3, PCNX4, PCYT1A, PDCL, PDXK, PFDN4, PHC3, PHF1, PHKB, PHLDA1, PHTF1, PIR, PKIA, PLAA, PM20D2, PNISR, PNO1, POC1B, POLR3E, PPM1A, PPM1F, PPP2R2A, PRNP, PSAP, PSMC4, PSMD12, PSMD13, PSMD7, RALA, RAPH1, RB1CC1, RDH11, RDH13, RECQL4, RFFL, RIT1, RNF11, RNF138, RNF14, RNF2, RPAP3, RPL13P5, RPL26, RPS11, RPS6KB1, RPS6KC1, RRM2B, RSU1, SCARNA17, SCPEP1, SELENOK, SETD1B, SFN, SGK1, SGMS1, SGPP1, SGSH, SLC10A7, SLC26A11, SLC2A3, SLC38A6, SMC3, SMC6, SMURF2, SNRNP48, SOCS3, SOCS5, SPSB3, SPTBN1, SPTY2D1, SQSTM1, STX12, STYK1, SUDS3, SUMO1, TANK, TBC1D9, TBL1X, TM2D2, TM2D3, TMEM263, TMEM41B, TPI1, TPM1, TRAFD1, TTC39A, TUBB2A, TUBD1, TXLNGY, TXNDC9, UBR3, UBXN4, UFD1, UNKL, UQCRB, USP45, USP53, VCP, VEZT, WBP4, WDR44, WDR48, WDR74, WDR82, XIAP, YES1, YPEL5, YWHAZ, ZBTB3, ZCCHC2, ZFAND2A, ZFX, ZGPAT, ZNF165, ZNF23, ZNF787, ZNF875, ZNF92, ZNRF2 (PMID 20977926)
- ANAPC5, BCL2, CD27, CDC37, CGREF1, CRIPTO, CUL1, EDARADD, FAF1, GHR, HSF1, HSP90AA1, HSP90AB1, HSPA1A, IL18R1, IL1R1, IL23A, IL6, NFKBIA, SNCA, STIP1, TCEAL1, TCF4, TCF7L2, TLR4, VEGFB (PMID 17895889)
- ATF4, BAG3, CHAC1, CXCL1, CXCL8, DENND4B, DNAJB1, GADD45B, HMOX1, HSPA1B, HSPA6, HSPA7, PPP1R15A, RPS19 (PMID 15509775)
- CCPG1, CHUK, EGR1, IL7R, ITGAV, NLRP12, TICAM2, TLR2 (PMID 20471514)
- ABCC2, AKR1B1, AKR1B10, AKR1C1, AKR1C3, PTGS2 (PMID 21215737)
- ATF3, ATF5, CDKN1A, GADD45G, HSPH1, JUN (PMID 17898295)
- BIN1, DAP3, DDIT3, DEDD2, DST (PMID 17659339)
- DIABLO, FAS (PMID 25913414)
- BBC3 (PMID 20051518)
- BCL2L2 (PMID 18928586)
- BIRC3 (PMID 24085292)
- CALR (PMID 30482226)
- HSF2 (PMID 24619424)
- NUPR1 (PMID 20022965)
- PMAIP1 (PMID 16024631)
- TNFRSF10B (PMID 12902978)

The compound results in decreased expression of mRNA:
- ABCA2, ABCC1, ABCC4, ACOT7, ADAM10, AGK, AGRN, AGTRAP, ALDH18A1, ALDH5A1, ALDH6A1, ANAPC5, AP1S1, AP2A1, APOBR, APOL4, ARFGAP1, ARHGAP1, ARHGDIA, ARL4C, ARLN, ARRB1, ASAP1, ATP1A3, B3GNT2, BBLN, BCL3, BCL7A, BCR, BLK, BRCC3, C11orf68, C14orf132, CAPN15, CCDC6, CCND2, CD38, CD5, CD79A, CD82, CDC42, CDC42SE2, CHFR, CHST11, CHST2, CLN6, CLPTM1, CRIP2, CTBP1-DT, CTDSPL2, CWF19L1, CXCR4, CYBA, DAZAP2, DCAF11, DCPS, DDX11, DEAF1, DEF6, DGKE, DNAAF5, DNAJC14, DNAJC4, DNM2, DUSP15, DUSP4, EHMT2, EIF2S3, EIF5A, ELP5, EPHA1, EPHB2, ERLIN2, ESRRA, ESYT2, ETV4, F2RL1, FADS2, FAM20B, FAM43A, FAM86C1P, FARSA, FASTK, FBLN5, FBXW7, FKBP1A, FKBP5, FOLR1, G6PD, GANAB, GAS7, GIT1, GPHN, GPR157, GPSM3, GSPT1, GSTCD, GSTM4, GTF3C2, GTPBP1, GZMA, H6PD, HDAC10, HEXD, HLA-DMB, HLA-DOA, HLA-DPB1, HLA-DRA, HOXA11, HPS3, HTR2B, IFRD2, IGLL1, IKZF1, INO80B, ITGA6, ITGAL, JAK1, JUND, KAT6B, KDELR1, KDM4B, KDM5C, KIF22, KIF9, KIFC1, KIR2DS3, KIR2DS4, KIR3DS1, KLRK1, LRFN4, LRRC41, LSM4, LST1, LTAP1, MAP2K2, MAP2K6, MAPKAP1, MAPKAPK2, MARK2, MAZ, MBD1, MBNL1, MBP, MDC1, METTL27, MEX3D, MFN1, MFNG, MRPL30 (PMID 20977926)
- MRPS12, MRPS5, MUC1, NAB2, NADK, NCF4, NDRG3, NETO2, NFIA, NFYC, NIPSNAP1, NOTCH2, NPTX1, NR1H3, NT5E, NUCKS1, OBSCN, OGDH, OGFR, OGT, ORAI2, PAPOLA, PARP6, PATZ1, PBX3, PDE7A, PDK2, PI4KB, PIP4P1, PIP5K1A, PLEKHM2, PNMT, POLM, POLR3H, PPP2R5D, PPP3R1, PPP5C, PRDM2, PRF1, PRKDC, PRPF6, PRR7, PRSS2, PSEN1, PSMF1, PTBP1, PTP4A3, PTPN11, R3HDM4, RAB5A, RAB8B, RAC2, RAPGEF1, RCAN3, RELA, RHOT2, SAFB, SAMD10, SCD, SCHIP1, SDHC, SENP3, SFT2D3, SH2D3C, SH3GLB2, SIGMAR1, SLC25A11, SLC35G1, SLC35H1, SLC43A3, SLC7A5, SMC1A, SMIM11, SPN, SRRT, SRSF1, SSRP1, STIM2, STIP1, STS, SUSD4, SVOPL, SYNGR2, TAGLN2, TASOR2, TBCD, TCF7, TFDP1, THEM6, THY1, TMEM230, TMEM254, TMEM92, TMPO, TOR1AIP1, TRA2A, TRIM65, TRIO, TRRAP, TSEN15, TTC7A, TTL, TTPAL, U2AF2, UNC93B1, VASP, VDAC1, XAF1, XCL1, XPNPEP3, XPO5, XRCC3, XXYLT1, YWHAE, ZFPM1, ZMYND11, ZMYND8, ZNF335, ZNF580, ZNF768 (PMID 20977926)
- ANAPC11, CDT1, CFLAR, CHAF1A, CIDEB, CUL3, FMR1, HDAC4, IFITM1, LGALS2, MCM7, MOB3A, MSH6, MUTYH, NAA80, NLRP3, PTPN6, RPA3, SIVA1, SUV39H1, TCF19, VEGFB (PMID 17659339)
- ADM, CCL2, CEBPB, FAS, FOXA1, HSP90AA1, ICAM1, IKBKB, IRAK1, JUN, KAT2B, MYD88, PTX3, RIPK1, SHC1, SPP1, WT1 (PMID 20471514)
- CREBBP, NFKB1, NFKB2, PMAIP1 (PMID 25913414)
- BRCA1, BRCA2, RAD51 (PMID 21917757)
- POT1, TERT, TINF2 (PMID 36401358)
- CCL3, PTHLH (PMID 18089816)
- COX8A, IDH3A (PMID 30818834)
- ABCB1 (PMID 30482226)
- BCL2 (PMID 16022909)
- BCL2L1 (PMID 16446371)
- BIRC5 (PMID 17898295)
- BIRC7 (PMID 21867610)
- FANCD2 (PMID 19934314)
- IL6 (PMID 23063726)
- TNFSF10 (PMID 17172406)

The compound results in increased expression of protein:
- BCL2L11, DDIT3, PMAIP1 (PMID 16024631)
- BIRC3, PTGS2, XIAP (PMID 24085292)
- CASP3, CASP9, PARP1 (PMID 17156654)
- CDKN1A, MYC, TNFRSF10A (PMID 12902978)
- FAS, FASLG, JUN (PMID 17351739)
- AKR1B1, AKR1B10 (PMID 21215737)
- ATF4, PPP1R15A (PMID 15509775)
- BAK1, BCL2L1 (PMID 17326159)
- BCL2, BCL2A1A (PMID 20051518)
- HSF2, ZFAND2A (PMID 24619424)
- NOS1, TRIB3 (PMID 30482226)
- ATF3 (PMID 20022965)
- BAX (PMID 20383943)
- BBC3 (PMID 17898295)
- BIK (PMID 18566236)
- BIRC5 (PMID 17510429)
- BNIP3 (PMID 20110775)
- CCAR1 (PMID 21594647)
- CCNB1 (PMID 19074855)
- CDKN1B (PMID 14749476)
- CFLAR (PMID 19100720)
- CTNNB1 (PMID 18485479)
- DIABLO (PMID 17327374)
- F3 (PMID 23696885)
- GLB1 (PMID 36401358)
- HIF1A (PMID 16061869)
- HMOX1 (PMID 17895889)
- HSPA5 (PMID 15141013)
- MCL1 (PMID 12893773)
- NFE2L2 (PMID 20806931)
- TNFRSF10B (PMID 16849582)
- TP53 (PMID 12393500)

The compound results in decreased expression of protein:
- BIRC3, NFKB1, NFKB2, RELA (PMID 17626072)
- BCL2L1, BIRC2, XIAP (PMID 15543232)
- BIRC5, SKP2 (PMID 18850583)
- IRF4, JUNB (PMID 37657595)
- POT1, TINF2 (PMID 36401358)
- TNFRSF10A, TNFRSF10B (PMID 19922463)
- ABCB1 (PMID 33775688)
- B2M (PMID 17204182)
- BCL2 (PMID 16022909)
- CA9 (PMID 16061869)
- CFLAR (PMID 17327374)
- FANCD2 (PMID 19934314)
- MKI67 (PMID 19372569)
- MYC (PMID 19417023)
- NCR1 (PMID 19229052)
- RAF1 (PMID 18445700)
- SPHK1 (PMID 21195056)
- SQSTM1 (PMID 37481222)
- TNFSF10 (PMID 17172406)
- VEGFA (PMID 14749476)
- WT1 (PMID 17629554)

The compound results in increased cleavage of protein:
- ATM, CASP3, CASP8, MDM2, PRKDC (PMID 12393500)
- CASP6, CASP7, MCL1, PARP1 (PMID 16617327)
- CASP2, CASP9 (PMID 15509775)
- BCL2L1 (PMID 16118318)
- BID (PMID 17898295)
- CASP4 (PMID 16357177)
- LMNA (PMID 20110775)
- XIAP (PMID 19100720)

The compound results in increased activity of protein:
- BCL2L11, BIK (PMID 16446371)
- CASP3, CASP4 (PMID 16357177)
- NFE2L2, TP53 (PMID 30818834)
- CASP7 (PMID 18342500)
- CDK1 (PMID 19074855)
- CHUK (PMID 24085292)
- HSF1 (PMID 31540997)
- XBP1 (PMID 18723477)

The compound results in increased phosphorylation of protein:
- ATF2, JUN (PMID 12393500)
- MAPK1, MAPK3 (PMID 20701607)
- MAPK8, MAPK9 (PMID 18559525)
- CDK1 (PMID 20367638)
- EIF2AK3 (PMID 15509775)
- EIF2S1 (PMID 16357177)
- NFKBIA (PMID 18089816)

The compound results in decreased activity of protein:
- AKT1, MAPK1, MAPK3 (PMID 18445700)
- CDK1, CDK2 (PMID 14749476)
- ABCB1 (PMID 25576094)
- RELA (PMID 20471514)

The compound affects the expression of protein:
- CCL8, IL10 (PMID 19922463)
- CFLAR, XIAP (PMID 17326159)
- MDM2 (PMID 12393500)
- TNFRSF10A (PMID 17510429)

The compound results in increased stability of protein:
- CDKN1A, CDKN1B, NFKBIA, NFKBIB, NFKBIE, TP53 (PMID 15543232)

The compound results in increased expression of protein modified form:
- MAPK1, MAPK3, NFKBIA (PMID 15039284)
- CFLAR (PMID 17351739)
- H2AX (PMID 16778179)
- JUN (PMID 17898295)

The compound affects the localization of protein:
- AIFM1, CYCS, DIABLO, HTRA2 (PMID 16024631)

The compound affects the expression of mRNA:
- TNFRSF10A, TNFRSF10B (PMID 17327374)
- AKR1C2 (PMID 21215737)
- NAIP (PMID 25913414)

The compound results in increased localization of protein:
- TNFRSF10A, TNFRSF10B (PMID 17326159)
- CTSB (PMID 16446371)
- DIABLO (PMID 14555532)

The compound results in increased expression of:
- ATF3, HSPA5 (PMID 21762082)
- MCL1 (PMID 18566236)

The compound results in increased expression of protein alternative form:
- CEBPB (PMID 30482226)
- CFLAR (PMID 17510429)
- XBP1 (PMID 22262760)

The compound results in decreased phosphorylation of protein:
- EIF2A (PMID 18641367)
- ERBB2 (PMID 20701607)
- H2AX (PMID 32482060)

The compound results in decreased degradation of protein:
- IRS1 (PMID 16227402)
- NFKBIA (PMID 17895889)
- SLC31A1 (PMID 24209693)

The compound results in decreased expression of:
- ABCB1 (PMID 25576094)

The compound results in decreased expression of protein modified form:
- AKT1 (PMID 18701494)

The compound results in increased cleavage of protein modified form:
- BCL2 (PMID 16118318)

The compound results in decreased ubiquitination of protein:
- BRCA1 (PMID 21917757)

The compound results in increased secretion of protein:
- CXCL8 (PMID 17172406)

The compound results in decreased susceptibility to protein:
- IGF2 (PMID 24055520)

The compound results in decreased secretion of protein:
- IL6 (PMID 23063726)

The compound results in decreased cleavage of protein:
- NFKB2 (PMID 18223231)

The compound results in increased degradation of protein:
- NFKBIA (PMID 23063726)

The compound binds to protein:
- PSMB5 (PMID 22216088)

The compound affects the activity of protein:
- TP53 (PMID 35435491)

The compound results in increased ubiquitination of protein:
- WEE1 (PMID 20367638)

Interactions in context:
- ATP2A1 protein affects the reaction [the compound results in decreased expression of ABCB1] (PMID 25576094)
- [the compound co-treated with Doxorubicin] results in decreased expression of ABCB1 protein (PMID 33775688)
- the compound inhibits the reaction [CERS2 protein affects the expression of ABCB1 protein] (PMID 34915026)
- the compound inhibits the reaction [CERS6 protein affects the expression of ABCB1 protein] (PMID 34915026)
- the compound promotes the reaction [Chloroquine results in decreased expression of ABCB1 mRNA] (PMID 30482226)
- the compound promotes the reaction [Chloroquine results in decreased expression of and results in increased nitrosation of ABCB1 protein] (PMID 30482226)
- the compound results in decreased expression of and results in increased nitrosation of ABCB1 protein (PMID 30482226)
- Chloroquine promotes the reaction [the compound results in decreased expression of ABCB1 mRNA] (PMID 30482226)
- Chloroquine promotes the reaction [the compound results in decreased expression of and results in increased nitrosation of ABCB1 protein] (PMID 30482226)
- [the compound co-treated with Doxorubicin] results in decreased expression of ABCC1 protein (PMID 33775688)
- [alvocidib co-treated with the compound co-treated with ABL1 protein] results in decreased phosphorylation of LYN protein (PMID 15039284)
- [alvocidib co-treated with the compound co-treated with ABL1] results in decreased phosphorylation of CRKL protein (PMID 15039284)
- [alvocidib co-treated with the compound] results in decreased expression of ABL1 protein (PMID 15039284)
- [Arsenic Trioxide co-treated with the compound] results in decreased expression of ABL1 protein (PMID 17495969)
- [the compound co-treated with N,N-dimethylsphingosine] results in decreased expression of ABL1 protein (PMID 21195056)
- the compound promotes the reaction [Dichlororibofuranosylbenzimidazole results in decreased expression of ABL1 protein] (PMID 15039284)
- [Butyrates co-treated with the compound] results in increased activity of ACE protein mutant form (PMID 20454656)
- the compound inhibits the reaction [Arsenic Trioxide results in decreased expression of ADM mRNA] (PMID 20471514)
- [the compound co-treated with Butyrates] affects the localization of AIFM1 protein (PMID 12893773)
- [the compound co-treated with Vorinostat] affects the localization of AIFM1 protein (PMID 12893773)
- [Arsenic Trioxide co-treated with the compound] results in increased expression of AKR1C1 mRNA (PMID 25913414)
- [BRCA1 mutant form results in increased susceptibility to the compound] which results in decreased expression of AKR7A2 mRNA (PMID 25522274)
- AKT1 protein inhibits the reaction [[the compound co-treated with Sorafenib] results in increased cleavage of CASP3 protein] (PMID 16985072)
- AKT1 protein inhibits the reaction [[the compound co-treated with Sorafenib] results in increased cleavage of CASP9 protein] (PMID 16985072)
- AKT1 protein inhibits the reaction [[the compound co-treated with Sorafenib] results in increased cleavage of PARP1 protein] (PMID 16985072)
- AKT1 protein inhibits the reaction [[the compound co-treated with TNFSF10 protein] results in increased activity of CASP8 protein] (PMID 19261616)
- AKT1 protein inhibits the reaction [[the compound co-treated with TNFSF10 protein] results in increased cleavage of PARP1 protein] (PMID 19261616)
- AKT1 protein results in decreased susceptibility to [the compound co-treated with Sorafenib] (PMID 16985072)
- [alvocidib co-treated with the compound] results in decreased expression of AKT1 protein modified form (PMID 15039284)
- [the compound co-treated with Lapatinib] results in decreased phosphorylation of AKT1 protein (PMID 20701607)
- [the compound co-treated with lonafarnib] results in decreased expression of AKT1 protein (PMID 16118318)
- [the compound co-treated with lonafarnib] results in decreased expression of AKT1 protein modified form (PMID 16118318)
- [the compound co-treated with Panobinostat] results in decreased activity of AKT1 protein (PMID 18445700)
- [the compound co-treated with Sorafenib] results in decreased phosphorylation of AKT1 protein (PMID 16985072)
- the compound inhibits the reaction [TNFSF10 protein results in increased activity of AKT1 protein] (PMID 19261616)
- [the compound results in decreased activity of CBL protein] promotes the reaction [Arsenic Trioxide results in increased activity of AKT1 protein] (PMID 19457607)
- [geldanamycin co-treated with the compound] results in decreased expression of AKT1 protein (PMID 15781649)
- Okadaic Acid inhibits the reaction [the compound results in decreased expression of AKT1 protein modified form] (PMID 19261616)
- [Vorinostat co-treated with the compound] results in decreased phosphorylation of and results in decreased expression of AKT1 protein (PMID 21472287)
- ALOX12 gene SNP results in increased susceptibility to the compound (PMID 20864405)
- the compound binds to and results in decreased activity of AR protein (PMID 25752796)
- the compound inhibits the reaction [Metribolone results in increased activity of AR protein] (PMID 30818834)
- [BRCA1 mutant form results in increased susceptibility to the compound] which results in increased expression of ARID3B mRNA (PMID 25522274)
- pyrazolanthrone inhibits the reaction [the compound results in increased phosphorylation of ATF2 protein] (PMID 12393500)
- ATF3 mutant form promotes the reaction [the compound results in increased expression of PMAIP1 mRNA] (PMID 20022965)
- ATF3 results in increased susceptibility to the compound (PMID 20022965)
- [BRCA1 mutant form results in increased susceptibility to the compound] which results in increased expression of ATF3 mRNA (PMID 25522274)
- 1,2-Dihydroxybenzene-3,5-Disulfonic Acid Disodium Salt inhibits the reaction [the compound results in increased expression of ATF4 protein] (PMID 15509775)
- ATF4 mutant form inhibits the reaction [the compound results in increased expression of PMAIP1 mRNA] (PMID 20022965)
- ATF4 mutant form inhibits the reaction [the compound results in increased expression of PMAIP1 protein] (PMID 20022965)
- ATF4 results in decreased susceptibility to the compound (PMID 20022965)
- the compound promotes the reaction [ATF4 protein binds to PMAIP1 promoter] (PMID 20022965)
- Dactinomycin inhibits the reaction [the compound results in increased expression of ATF4 mRNA] (PMID 20022965)
- Dactinomycin inhibits the reaction [the compound results in increased expression of ATF4 protein] (PMID 20022965)
- NUPR1 mutant form promotes the reaction [the compound results in increased expression of ATF4 mRNA] (PMID 20022965)
- benzyloxycarbonyl-isoleucyl-glutamyl-threonyl-aspartic acid fluoromethyl ketone inhibits the reaction [the compound results in increased cleavage of ATM protein] (PMID 12393500)
- [CASP8 protein results in increased activity of CASP3 protein] affects the reaction [the compound results in increased cleavage of ATM protein] (PMID 12393500)
- ATP2A1 protein affects the susceptibility to the compound (PMID 25576094)
- BAK1 affects the reaction [the compound results in increased susceptibility to and results in increased activity of TNFSF10 protein] (PMID 17326159)
- [nutlin 3 co-treated with the compound] results in increased activity of BAK1 protein (PMID 20850924)
- BARD1 mutant form results in increased susceptibility to the compound (PMID 25522274)
- BAX results in increased susceptibility to [the compound co-treated with Panobinostat] (PMID 18445700)
- [the compound co-treated with Arsenic Trioxide] affects the expression of BAX protein (PMID 18718063)
- the compound inhibits the reaction [BAX mutant form inhibits the reaction [TNFSF10 protein results in increased localization of DIABLO protein]] (PMID 12902978)
- [nutlin 3 co-treated with the compound] results in increased activity of BAX protein (PMID 20850924)
- [Arsenic Trioxide co-treated with the compound] results in decreased expression of BCL2 mRNA (PMID 20471514)
- BCL2 affects the reaction [the compound results in increased susceptibility to and results in increased activity of TNFSF10 protein] (PMID 17326159)
- [the compound co-treated with Arsenic Trioxide] affects the expression of BCL2 protein (PMID 18718063)
- [the compound co-treated with Arsenic Trioxide] results in decreased expression of BCL2 protein (PMID 24377552)
- [the compound co-treated with Butyrates] results in increased cleavage of BCL2 protein (PMID 15173093)
- [the compound co-treated with Daunorubicin] results in decreased expression of BCL2 mRNA (PMID 21302442)
- [the compound co-treated with Vorinostat] results in increased cleavage of BCL2 protein (PMID 15173093)
- [geldanamycin co-treated with the compound] results in decreased expression of BCL2 protein (PMID 15781649)
- lonafarnib promotes the reaction [the compound results in increased cleavage of BCL2 protein modified form] (PMID 16118318)
- [Vorinostat co-treated with the compound] results in decreased expression of BCL2 protein (PMID 17351739)
- [romidepsin co-treated with the compound] results in decreased expression of BCL2A1 protein (PMID 18223231)
- [alvocidib co-treated with the compound] results in decreased expression of BCL2L1 protein (PMID 15039284)
- BCL2L1 affects the reaction [the compound results in increased susceptibility to and results in increased activity of TNFSF10 protein] (PMID 17326159)
- BCL2L1 protein results in decreased susceptibility to the compound (PMID 15781649, 19100720)
- BCL2L1 protein results in decreased susceptibility to [the compound co-treated with trichostatin A] (PMID 16904634)
- the compound promotes the reaction [capillarisin results in decreased expression of BCL2L1 protein] (PMID 24333736)
- [geldanamycin co-treated with the compound] results in decreased expression of BCL2L1 protein (PMID 15781649)
- lonafarnib promotes the reaction [the compound results in increased cleavage of BCL2L1 protein] (PMID 16118318)
- [romidepsin co-treated with the compound] results in decreased expression of BCL2L1 protein (PMID 18223231)
- SCIO-469 promotes the reaction [the compound results in decreased expression of BCL2L1 protein] (PMID 16617327)
- trichostatin A promotes the reaction [the compound results in decreased expression of BCL2L1 mRNA] (PMID 16904634)
- trichostatin A promotes the reaction [the compound results in decreased expression of BCL2L1 protein] (PMID 16904634)
- [Vorinostat co-treated with the compound] results in decreased expression of BCL2L1 protein alternative form (PMID 17351739)
- [Vorinostat co-treated with the compound] results in increased expression of BCL2L1 mRNA alternative form (PMID 17351739)
- [Vorinostat co-treated with the compound] results in increased expression of BCL2L1 protein alternative form (PMID 17351739)
- Acetylcysteine inhibits the reaction [[the compound co-treated with romidepsin] results in increased expression of BCL2L11 protein] (PMID 15173094)
- BCL2L11 results in increased susceptibility to the compound (PMID 18566236)
- [the compound co-treated with romidepsin] results in increased expression of BCL2L11 protein (PMID 15173094)
- the compound inhibits the reaction [Arsenic Trioxide results in increased degradation of BCL2L11 protein] (PMID 36509116)
- [Arsenic Trioxide co-treated with the compound] results in decreased expression of BCL3 mRNA (PMID 20471514)
- BECN1 mutant form promotes the reaction [the compound results in increased cleavage of and results in increased activity of CASP3 protein] (PMID 22842577)
- BECN1 protein results in decreased susceptibility to the compound (PMID 22842577)
- [the compound co-treated with Butyrates] results in decreased expression of BID protein (PMID 12893773)
- [the compound co-treated with TNFSF10 protein] results in increased cleavage of BID protein (PMID 19261616)
- [the compound co-treated with Vorinostat] results in decreased expression of BID protein (PMID 12893773)
- the compound promotes the reaction [TNFSF10 protein results in increased cleavage of BID protein] (PMID 12902978)
- [the compound results in increased susceptibility to and results in increased activity of TNFSF10 protein] which results in increased cleavage of BID protein (PMID 17326159)
- [TNFSF10 protein co-treated with the compound] results in increased cleavage of BID protein (PMID 15930312)
- [Vorinostat co-treated with the compound] results in increased cleavage of BID protein (PMID 17351739)
- BIK results in increased susceptibility to the compound (PMID 18566236)
- [geldanamycin co-treated with the compound] results in decreased expression of BIRC2 protein (PMID 15781649)
- [romidepsin co-treated with the compound] results in decreased expression of BIRC2 protein (PMID 18223231)
- [BRCA1 mutant form results in increased susceptibility to the compound] which results in increased expression of BIRC3 mRNA (PMID 25522274)
- the compound promotes the reaction [capillarisin results in decreased expression of BIRC5 protein] (PMID 24333736)
- [Irinotecan co-treated with the compound] results in decreased expression of BIRC5 protein (PMID 16373703)
- [romidepsin co-treated with the compound] results in increased cleavage of BIRC5 protein (PMID 18223231)
- Arsenic Trioxide promotes the reaction [the compound results in decreased expression of BIRC7 mRNA] (PMID 21867610)
- BRCA1 mutant form results in increased susceptibility to the compound (PMID 25522274)
- [BRCA1 mutant form results in increased susceptibility to the compound] which results in decreased expression of CCNF mRNA (PMID 25522274)
- [BRCA1 mutant form results in increased susceptibility to the compound] which results in decreased expression of CCNG2 mRNA (PMID 25522274)
- [BRCA1 mutant form results in increased susceptibility to the compound] which results in decreased expression of CRYGEP mRNA (PMID 25522274)
- [BRCA1 mutant form results in increased susceptibility to the compound] which results in decreased expression of DAPK2 mRNA (PMID 25522274)
- [BRCA1 mutant form results in increased susceptibility to the compound] which results in decreased expression of DLGAP5 mRNA (PMID 25522274)
- [BRCA1 mutant form results in increased susceptibility to the compound] which results in decreased expression of EGLN3 mRNA (PMID 25522274)
- [BRCA1 mutant form results in increased susceptibility to the compound] which results in decreased expression of FZD2 mRNA (PMID 25522274)
- [BRCA1 mutant form results in increased susceptibility to the compound] which results in decreased expression of H3C6 mRNA (PMID 25522274)
- [BRCA1 mutant form results in increased susceptibility to the compound] which results in decreased expression of LGR4 mRNA (PMID 25522274)
- [BRCA1 mutant form results in increased susceptibility to the compound] which results in decreased expression of RPS7P5 mRNA (PMID 25522274)
- [BRCA1 mutant form results in increased susceptibility to the compound] which results in decreased expression of THRA mRNA (PMID 25522274)
- [BRCA1 mutant form results in increased susceptibility to the compound] which results in decreased expression of TNFAIP8L1 mRNA (PMID 25522274)
- [BRCA1 mutant form results in increased susceptibility to the compound] which results in decreased expression of TNKS mRNA (PMID 25522274)
- [BRCA1 mutant form results in increased susceptibility to the compound] which results in increased activity of E2F1 protein (PMID 25522274)
- [BRCA1 mutant form results in increased susceptibility to the compound] which results in increased cleavage of PARP1 protein (PMID 25522274)
- [BRCA1 mutant form results in increased susceptibility to the compound] which results in increased expression of CCNB1 protein (PMID 25522274)
- [BRCA1 mutant form results in increased susceptibility to the compound] which results in increased expression of CRYAB mRNA (PMID 25522274)
- [BRCA1 mutant form results in increased susceptibility to the compound] which results in increased expression of CTH mRNA (PMID 25522274)
- [BRCA1 mutant form results in increased susceptibility to the compound] which results in increased expression of DUSP5 mRNA (PMID 25522274)
- [BRCA1 mutant form results in increased susceptibility to the compound] which results in increased expression of ERN1 mRNA (PMID 25522274)
- [BRCA1 mutant form results in increased susceptibility to the compound] which results in increased expression of FGF21 mRNA (PMID 25522274)
- [BRCA1 mutant form results in increased susceptibility to the compound] which results in increased expression of GADD45A mRNA (PMID 25522274)
- [BRCA1 mutant form results in increased susceptibility to the compound] which results in increased expression of GDF15 mRNA (PMID 25522274)
- [BRCA1 mutant form results in increased susceptibility to the compound] which results in increased expression of HECW1 mRNA (PMID 25522274)
- [BRCA1 mutant form results in increased susceptibility to the compound] which results in increased expression of HIKESHI mRNA (PMID 25522274)
- [BRCA1 mutant form results in increased susceptibility to the compound] which results in increased expression of IL7R mRNA (PMID 25522274)
- [BRCA1 mutant form results in increased susceptibility to the compound] which results in increased expression of KRTAP21-1 mRNA (PMID 25522274)
- [BRCA1 mutant form results in increased susceptibility to the compound] which results in increased expression of MIR568 mRNA (PMID 25522274)
- [BRCA1 mutant form results in increased susceptibility to the compound] which results in increased expression of PAWR mRNA (PMID 25522274)
- [BRCA1 mutant form results in increased susceptibility to the compound] which results in increased expression of PCYT1A mRNA (PMID 25522274)
- [BRCA1 mutant form results in increased susceptibility to the compound] which results in increased expression of RND3 mRNA (PMID 25522274)
- [BRCA1 mutant form results in increased susceptibility to the compound] which results in increased expression of TNFAIP3 mRNA (PMID 25522274)
- [BRCA1 mutant form results in increased susceptibility to the compound] which results in increased expression of TNFRSF9 mRNA (PMID 25522274)
- [BRCA1 mutant form results in increased susceptibility to the compound] which results in increased expression of TRIB3 mRNA (PMID 25522274)
- [BRCA1 mutant form results in increased susceptibility to the compound] which results in increased expression of TRIML2 mRNA (PMID 25522274)
- [BRCA1 mutant form results in increased susceptibility to the compound] which results in increased expression of ZNF613 mRNA (PMID 25522274)
- [BRCA1 mutant form results in increased susceptibility to the compound] which results in increased phosphorylation of RB1 protein (PMID 25522274)
- TP53BP1 protein affects the reaction [[BRCA1 mutant form results in increased susceptibility to the compound] which results in increased cleavage of PARP1 protein] (PMID 25522274)
- TP53BP1 protein affects the reaction [[BRCA1 mutant form results in increased susceptibility to the compound] which results in increased phosphorylation of RB1 protein] (PMID 25522274)

Compound: Bortezomib (MeSH D000069286)
